Text mining of the figure suggests these Homo sapiens genes: IRAK4, MYD88, PYY

Caption: Multiple drug treatments that interfere with the gut microbiota. Prebiotics inhibites Toll-like receptor/nuclear factor kappa-B (TLR/NF-κB) signaling pathway and phosphatidylinositol-3-kinase-protein Kinase B (PI3K-AKT) pathway. They reduce the production of pro-inflammatory factors, and repaired the tight junction between intestinal epithelium. Methanolic extract of Moutan Cortex (MC) reduces Inhibitor-κBα (I-κBα) phosphorylation and NF-κB activation in macrophages by inhibiting lipopolysaccharide (LPS), thereby inhibiting inducible nitric oxide synthase (iNOS) and Cyclooxygenase-2 (COX-2) expression, and decreasing concentrations of tumor necrosis factor-α (TNF-α), interleukin (IL)-1β, and IL-6. MC polysaccharides can reshape the intestinal flora to produce more short-chain fatty acids (SCFA) in diabetic kidney disease (DKD) rat model, and reduce serum inflammatory factors and alleviate kidney injury in the process
Paper: Research progress of gut microbiome and diabetic nephropathy. Chenling Chu, et al. Front Med (Lausanne). 2024;11(NA). PMC11671260, F2
Pathway figure: Multiple drug treatments that interfere with the gut microbiota
